Organism: Acinetobacter baumannii (strain AYE)

Sub-pathway: CoA from (R)-pantothenate
Step 1 of 5: Type III pantothenate kinase, gene coaX (ABAYE3016), UniProt B0V8C7, EC 2.7.1.33
  (R)-pantothenate + ATP = (R)-4'-phosphopantothenate + ADP + H(+) [RHEA:16373]
  Cofactors: NH4(+), K(+)
  Location: Cytoplasm
  Evidence for the pathway: by sequence model
Step 4 of 5: Phosphopantetheine adenylyltransferase, gene coaD (ABAYE2969), UniProt B0V8I3, EC 2.7.7.3
  (R)-4'-phosphopantetheine + ATP + H(+) = 3'-dephospho-CoA + diphosphate [RHEA:19801]
  Cofactors: Mg(2+)
  Location: Cytoplasm
  Function: Reversibly transfers an adenylyl group from ATP to 4'-phosphopantetheine, yielding dephospho-CoA (dPCoA) and pyrophosphate.
  Evidence for the pathway: by sequence model

Pathway: coenzyme A biosynthesis (cofactor biosynthesis) in Acinetobacter baumannii (strain AYE).
